EC 3.2.1.59: glucan endo-1,3-alpha-glucosidase (BRENDA)
Reaction: Nigeropentaose + 3 H2O = 2 nigerose + alpha-D-glucopyranose
Class: Hydrolases > Glycosylases > Glycosidases, i.e. enzymes that hydrolyse O- and S-glycosyl compounds
Synonyms: glucanase, endo-1,3-alpha-mutanase, endo-(1-->3)-alpha-glucanase, cariogenase, cariogenanase, endo-1,3-alpha-glucanase, endo-1,3-alpha-D-glucanase, mutanase, endo-(1,3)-alpha-glucanase, Agn1p, endo-(1-3)-alpha-glucanase, MutAp, Agn2p, endo-alpha-1,3-glucanase, Agn2, alpha-1,3-glucanase, Agl-KA, alpha-1,3 endoglucanase, AglST2, alpha-1,3-glucanase HF90, alpha-1,3-glucanase HF65, endo alpha-1,3-glucanase, MuC2, MuC1, MuB, FH11, Agl-FH1, Agl-FH2

Simonson, L.G.; Gaugler, R.W.; Lamberts, B.L.; Reiher, D.A. Purification and properties of endo-1, 3-alpha-D-glucanase from Pseudomonas (1982), Biochim. Biophys. Acta, 715, 189-195.
Organisms: Pseudomonas sp.
Substrates and products: limit glucan + H2O -> ?
Metals and ions: Ca2+ (increases activity); Co2+ (increases activity)
Inhibitors (-): Ag+; EDTA; Fe3+; Hg2+; p-chloromercuribenzoic acid; Pb2+; Zn2+
KM: 80 mM for limit glucan
Specific activity: 78.1 µmol/min/mg
Source tissue: culture supernatant
Molecular weight: 279000 Da (aggregated form, gel filtration)
pH optimum: 5
pH range: 4.5-8 (sharp decrease below pH 4.5, gradual decrease up to pH 8.0)
Temperature optimum: 56 °C
Thermal stability: 37 °C (pH 5.5, 3 days, 3% loss of activity); 60 °C (loss of activity at or above)
Storage: 4°C, 18 months, 17% loss of activity
Purification: NRRL-B-12324

Stephen, E.R.; Nasim, A. Production of protoplasts in different yeasts by mutanase (1981), Can. J. Microbiol., 27, 550-553.
Organisms: Trichoderma harzianum
Inhibitors (-): Fe2+

Takehara, T.; Inoue, M.; Morioka, T.; Yokogawa, K. Purification and properties of endo-alpha-1,3-glucanase from a Streptomyces chartreusis strain (1981), J. Bacteriol., 145, 729-735.
Organisms: Streptomyces chartreusis
Substrates and products: glucan + H2O -> nigerose + glucose (glucan produced from sucrose by Streptococcus mutans)
Metals and ions: Ca2+ (no effect)
Inhibitors (-): Ag+; Cu2+; Hg2+; Merthiolate; Mn2+
KM: 0.89 mM for Glucan
Specific activity: 0.968 µmol/min/mg
Subunits: oligomer (possibly oligomeric or aggregated form, molecular weight larger than 300000, x * 68000, SDS-PAGE, Streptomyces chartreusis)
Molecular weight: 68000 Da (SDS-PAGE)
pH optimum: 5.5-6
Temperature optimum: 55 °C
Thermal stability: 65 °C (pH 6.0, 10 min, complete inactivation)

Meyer, M.T.; Phaff, H.J. Purification and properties of (1->3)-alpha-glucanasea from Bacillus circulans WL-12 (1980), J. Gen. Microbiol., 118, 197-208.
Organisms: Niallia circulans
Natural substrates and products: glucan + H2O -> ?; isolichenin + H2O -> ?; nigeran + H2O -> ?; pseudonigeran + H2O -> ?
Substrates and products: glucan + H2O -> nigerose + glucose (alpha-1,3-glucan)
Metals and ions: Ca2+ (no effect); Co2+ (no effect); no requirement of divalent metal
Activators (+): EDTA
Inhibitors (-): Ag+; Cu2+; Hg2+; iodoacetamide; Mn2+; Pb2+; Zn2+
Specific activity: 7.52 µmol/min/mg; 11.2 µmol/min/mg
Localisation: extracellular
Source tissue: culture filtrate
Post-translational modification: no glycoprotein
Molecular weight: 134000 Da (SDS-PAGE)
pH optimum: 7.5-8.5
pH stability: 3.8 (50% loss of activity after 10 min); 4.2 (50% loss of activity after 30 min); 5.25-10.5 (30°C, stable for at least 1.5 h)
Thermal stability: 40 °C (5% loss of activity after 90 min); 45 °C (25% loss of activity after 90 min); 50 °C (complete loss of activity after 20 min)
Stability: freezing, -15°C, appreciable loss in activity
Storage: 4°C, 2 years, pH 6, stable

Imai, K.; Kikuta, T.; Kobayashi, M.; Matsuda, K. An alpha-1,3-glucanase from Sreptomyces sp. KI-8 Production and purification (1977), Agric. Biol. Chem., 41, 1339-1346.
Organisms: Streptomyces sp., Streptomyces sp. ki-8
Protein: ki-8 [Streptomyces sp., Streptomyces sp. ki-8]
Source tissue: culture supernatant [Streptomyces sp.]
Molecular weight: 78000 Da (SDS-PAGE) [Streptomyces sp.]

Imai, K.; Kobayashi, M.; Matsuda, K. Properties of an alpha-1,3-glucanase from Streptomyces sp. KI-8 (1977), Agric. Biol. Chem., 41, 1889-1895.
Organisms: Streptomyces sp.
Substrates and products: glucan + H2O -> nigerose + glucose (alpha-1,3-glucan); lentinus alpha-1,3-glucan + H2O -> ?; not: nigerose; mutan + H2O -> ?; nigeropentaose + H2O -> D-glucose + nigerose; nigerotetraose + H2O -> D-glucose + nigerose; nigerotriose + H2O -> D-glucose + nigerose; pseudonigeran + H2O -> nigerose + alpha-D-glucose
Inhibitors (-): Hg2+; Mn2+
pH optimum: 5.4
pH range: 3-7 (pH 3: 30% of optimum activity, pH 7: 20% of optimum activity)
Temperature optimum: 60 °C
Temperature range: 30-80 °C (30°C: 18% of optimum activity, 80°C: 25% of optimum activity)
Thermal stability: 50 °C (stable up to 10 min)

Ebisu, S.; Kato, K.; Kotani, S.; Misaki, A. Isolation and purification of Flavobacterium alpha-1,3-glucanase-hydrolyzing, insoluble, sticky glucan of Streptococcus mutans (1975), J. Bacteriol., 124, 1489-1501.
Organisms: Flavobacterium sp.
Substrates and products: glucan + H2O -> isomaltose + nigerose + nigerotriose + oligosaccharides (insoluble, sticky glucan of Streptococcus mutans)
Inhibitors (-): Ag+; Hg2+; Pb2+
Specific activity: 0.831 µmol/min/mg
Source tissue: culture supernatant
Molecular weight: 65000 Da (SDS-PAGE)
pH optimum: 6.3
pH range: 4.5-8.5 (pH 4.5: 40% of optimal activity, pH 8.5: 70% of optimal activity)
Temperature optimum: 42 °C
Thermal stability: 60 °C (complete loss of activity after 30 min)

Hasegawa, S.; Nordin, J.H. Enzymes that hydrolyze fungal cell wall polysaccharides. I. Purification and properties of an endo-alpha-D-(1-3)-glucanase from Trichoderma (1969), J. Biol. Chem., 244, 5460-5470.
Organisms: Trichoderma viride
Substrates and products: glucan + H2O -> nigerose + glucose (alpha-1,3-glucan); pseudonigeran + H2O -> ?
Inhibitors (-): Ag+ (irreversible inhibition); Fe2+ (reversible inhibition); Hg2+ (irreversible inhibition); Zn2+ (reversible inhibition)
KM: 0.46 mM for pseudonigeran
Source tissue: culture filtrate
Molecular weight: 47000 Da (gel filtration)
pH optimum: 4.5
pH range: 3-8
Temperature optimum: 50 °C
Thermal stability: 50 °C (rapid inactivation)

Quivey, R.G. Raffinose-induced mutase production from Trichoderma harzianum (1993), FEMS Microbiol. Lett., 112, 307-312.
Organisms: Trichoderma harzianum

Matsuda, S.; Kawanami, Y.; Takeda, H.; Ooi, T.; Kinoshita, S. Purification of mutanase from Bacillus circulans (1997), J. Ferment. Bioeng., 83, 593-595.
Organisms: Niallia circulans, Niallia circulans HU-M1
Protein: HU-M1 [Niallia circulans, Niallia circulans HU-M1]
Source tissue: culture supernatant [Niallia circulans]
Molecular weight: 160000 Da (SDS-PAGE) [Niallia circulans]; 180000 Da (HPLC) [Niallia circulans]
pH optimum: 6.9 [Niallia circulans]
Temperature optimum: 50 °C [Niallia circulans]

Fuglsang, C.C.; Berka, R.M.; Wahleithner, J.A.; Kauppinen, S.; Shuster, J.R.; Rasmussen, G.; Halkier, T.; Dalboge, H.; Henrissat, B. Biochemical analysis of recombinant fungal mutanases (2000), J. Biol. Chem., 275, 2009-2018.
Organisms: Talaromyces purpureogenus, Trichoderma harzianum
Molecular weight: 75000 Da (SDS-PAGE and MALDI-MS) [Trichoderma harzianum]
pH optimum: 3.5-4.5 [Talaromyces purpureogenus, Trichoderma harzianum]
Temperature optimum: 50-55 °C [Talaromyces purpureogenus, Trichoderma harzianum]
Cloning: expression in Aspergillus oryzae [Talaromyces purpureogenus, Trichoderma harzianum]

Takahashi, N.; Satoh, Y.; Takamori, K. Subcellular localization of D-glucanases in Bacteroides oralis Ig4a (1985), J. Gen. Microbiol., 131, 1077-1082.
Organisms: Prevotella oralis
Localisation: cytoplasm only

Wiater, A.; Szczodrak, J. Selection of strain and optimization of mutanase production in submerged cultures of Trichoderma harzianum (2002), Acta Biol. Hung., 53, 389-401.
Organisms: Aspergillus nidulans, Aspergillus nidulans 1, Trichoderma harzianum, Trichoderma reesei
Protein: strain F-470 is a highly effective producer of mutanase. Effective production by strain f340. Low production by strains 55A5, strain 70B5, strain 32A3 and strain 53059 [Trichoderma harzianum]; effective production by strain M-7, low production by strain strain F-560 [Trichoderma reesei]
Substrates and products: mutan + H2O -> ? [Aspergillus nidulans, Trichoderma harzianum, Trichoderma reesei, Aspergillus nidulans 1]
Localisation: extracellular [Aspergillus nidulans, Trichoderma harzianum, Trichoderma reesei]
Source tissue: cell culture (submerged) [Aspergillus nidulans, Trichoderma harzianum, Trichoderma reesei]
pH optimum: 5.5 [Trichoderma harzianum]
pH range: 4.5-7 (4.5: about 35% of maximal activity, pH 7.0: about 60% of maximal activity) [Trichoderma harzianum]
Temperature optimum: 40 °C [Trichoderma harzianum]
Temperature range: 30-50 °C (30°C: about 75% of maximal activity, 50°C: about 30% of maximal activity) [Trichoderma harzianum]
Thermal stability: 21 °C (diluted enzyme, 1:19, 0.2 M acetate bufferm pH 5.5, at room temperature is stable for 24-48 h) [Trichoderma harzianum]; 35 °C (1 h, stable up to) [Trichoderma harzianum]; 45 °C (1 h, enzyme loses 23% of its maximal activity) [Trichoderma harzianum]; 60 °C (1 h, complete loss of activity) [Trichoderma harzianum]
Stability: the enzyme in crude state is highly stable after two treatments of freezing and thawing [Trichoderma harzianum]
Storage: 4°C, crude enzyme is stable for about 2 weeks [Trichoderma harzianum]
Application: medicine (the enzyme has a potential as a caries preventive agent, due to the ability to remove the biofilms created by oral bacteria in vitro and to reduce plaque formation in vivo) [Trichoderma harzianum]

Wei, H.; Scherer, M.; Singh, A.; Liese, R.; Fischer, R. Aspergillus nidulans alpha-1,3 glucanase (mutanase), mutA, is expressed during sexual development and mobilizes mutan (2001), Fungal Genet. Biol., 34, 217-227.
Organisms: Aspergillus nidulans
Natural substrates and products: the enzyme is expressed during sexual development and mobilizes mutan. The enzyme is dispensable for sexual development
Source tissue: huelle cell (high expression level); hypha (high expression level); no activity in conidiophores, cleistothecial primordia or ascospores

Wiater, A.; Szczodrak, J.; Rogalski, J. Purification and characterization of an extracellular mutanase from Trichoderma harzianum (2001), Mycol. Res., 105, 1357-1363.
Organisms: Trichoderma harzianum, Trichoderma harzianum CCM F-470
Protein: CCM F-470 [Trichoderma harzianum, Trichoderma harzianum CCM F-470]
Localisation: extracellular [Trichoderma harzianum]
Post-translational modification: glycoprotein (carbohydrate content is 4.42%) [Trichoderma harzianum]
Subunits: tetramer (4 * 67000, SDS-PAGE) [Trichoderma harzianum]
Molecular weight: 67000 Da (4 * 67000, SDS-PAGE) [Trichoderma harzianum]; 274000 Da (gel filtration) [Trichoderma harzianum]
pH optimum: 5.5 [Trichoderma harzianum]
Temperature optimum: 40 °C [Trichoderma harzianum]
pI: 7.11 [Trichoderma harzianum]
Thermal stability: 35 °C (1 h, stable up to) [Trichoderma harzianum]

Dekker, N.; Speijer, D.; Gruen, C.H.; van den Berg, M.; de Haan, A.; Hochstenbach, F. Role of the alpha-glucanase Agn1p in fission-yeast cell separation (2004), Mol. Biol. Cell, 15, 3903-3914.
Organisms: Schizosaccharomyces pombe
Natural substrates and products: glucan + H2O -> ? (transcription factors Sep1p and Ace2p regulate both eng1 and ang1 expression in a cell cycle-dependent manner. Agn1p acts in concert with Eng1p to achieve efficient cell separation, thereby exposing the secondary septa as the new ends of the daughter cells)
Substrates and products: glucan + H2O -> ? (hydrolyzes (1,3)-alpha-glucan predominantly into pentasaccharides)
Subunits: monomer (1 * 47000, SDS-PAGE)
Molecular weight: 47000 Da (1 * 47000, SDS-PAGE); 50000 Da (gel filtration)
pH optimum: 3.5-5.5
Names used: Agn1p; endo-(1,3)-alpha-glucanase

Martin-Cuadrado, A.B.; Morrell, J.L.; Konomi, M.; An, H.; Petit, C.; Osumi, M.; Balasubramanian, M.; Gould, K.L.; del Rey, F.; Vazquez de Aldana, C.R. Role of septins and the exocyst complex in the function of hydrolytic enzymes responsible for fission yeast cell separation (2005), Mol. Biol. Cell, 16, 4867-4881.
Organisms: Schizosaccharomyces pombe
Natural substrates and products: cell separation is achieved by the concerted action of the Eng1 endo-beta-1,3-glucanase and Ang1 endo-alpha-1,3-glucanase, which are transported to the septum and localize to a ringlike structure that surrounds the septum. Mislocation of Eng1 and Agn1 might be the reason underlying the failure to separate efficiently
Localisation: cell septum (cell separation is achieved by the concerted action of the Eng1 endo-beta-1,3-glucanase and Ang1 endo-alpha-1,3-glucanase, which are transported to the septum and localize to a ringlike structure that surrounds the septum. Mislocation of Eng1 and Agn1 might be the reason underlying the failure to separate efficiently)

Dekker, N.; de Haan, A.; Hochstenbach, F. Transcription regulation of the alpha-glucanase gene agn1 by cell separation transcription factor Ace2p in fission yeast (2006), FEBS Lett., 580, 3099-3106.
Organisms: Schizosaccharomyces pombe
Activators (+): CCAGCC motif in the agn1 promoter acts as an upstream activating sequence that is dependent on Ace2p. The motif is essential for agn1 promoter activity in vivo
Cloning: Agn1p signal peptide (amino acids 1-20) cloned between the XhoI and NheI sites of pND092, producing pND054
Names used: Agn1p; endo-(1,3)-alpha-glucanase

Gruen, C.H.; Dekker, N.; Nieuwland, A.A.; Klis, F.M.; Kamerling, J.P.; Vliegenthart, J.F.; Hochstenbach, F. Mechanism of action of the endo-(1->3)-alpha-glucanase MutAp from the mycoparasitic fungus Trichoderma harzianum (2006), FEBS Lett., 580, 3780-3786.
Organisms: Trichoderma harzianum
Substrates and products: alpha-1,3-glucan + H2O -> beta-D-glucose + ? (MutAp displays endo-hydrolytic activity. A tetrasaccharide is the minimal substrate for MutAp. The polysaccharide-binding domain in MutAp may be involved in processivity, either by partially disrupting the crystalline structure of (1-3)-alpha-glucan and thereby making it more accessible to hydrolysis, or by assisting in retention of (1-3)-alpha-glucan after each round of hydrolysis. The enzyme breaks an intrachain glycosidic linkage of (1-3)-alpha-glucan, and then continues its hydrolysis towards the non-reducing end by releasing beta-glucose residues in a processive manner. Acts by inversion of the anomeric configuration)
Inhibitors (-): glucoamylase (strongly decreases activity); glucocerebrosidase (strongly decreases activity); periodate oxidation alone reduces MutAp activity to ca. 40% of control values. Deoxynojirimycin, N-methyl deoxynojirimycin, castanospermine, D-glucono-1,5-lactone, conduritol-beta-epoxide, N-(5-adamantane-1-yl-methoxy)pentyldeoxynojirimycin, periodate and borohydride do not inhibit activity
Names used: endo-(1-3)-alpha-glucanase; MutAp

Dekker, N.; van Rijssel, J.; Distel, B.; Hochstenbach, F. Role of the alpha-glucanase Agn2p in ascus-wall endolysis following sporulation in fission yeast (2007), Yeast, 24, 279-288.
Organisms: Schizosaccharomyces pombe
Substrates and products: alpha-1,3-glucan + H2O -> ? (Agn2p-his shows high specificity for (1,3)-alpha-glucosidic linkages); no activity of Agn2p with (1,3)-alpha-mannan, (1,3)-beta-glucan, (1,4)-alpha-glucan or (1,6)-alpha-glucan
Inhibitors (-): Agn2p not inhibited by 1-deoxynojirimycin, N-methyl-1-deoxynojirimycin, castanospermin, D-glucono-1,5-lactone, or conduritol-beta-epoxide
Variants: asci deleted for agn2 are defective in ascospore dispersal, but exogenous addition of purified Agn2p liberates the ascospores from asci deleted for agn2
Subunits: 50000, Agn2p, SDS-PAGE
Molecular weight: 50000 Da (50000, Agn2p, SDS-PAGE)
pH optimum: Agn1p shows a pronounced pH optimum at pH 3, whereas Agn2p shows highest activity to (1,3)-alpha-glucan at pH 6
Cloning: tagged Agn2p at its carboxyl terminus with six histidines, expression in Escherichia coli
Purification: Agn2p purified by immobilized metal ion affinity chromatography followed by anion exchange chromatography
Application: Agn2p participates in the endolysis of the ascus wall by hydrolysing its (1,3)-alpha-glucan, thereby assisting in the release of ascospores
Names used: Agn1p; Agn2p; endo-(1,3)-alpha-glucanase

Encinar del Dedo, J.; Duenas, E.; Arnaiz, Y.; del Rey, F.; Vazquez de Aldana, C.R. beta-glucanase Eng2 is required for ascus wall endolysis after sporulation in the fission yeast Schizosaccharomyces pombe (2009), Eukaryot. Cell, 8, 1278-1286.
Organisms: Schizosaccharomyces pombe
Protein: several strains, overview, gene agn2+
Natural substrates and products: alpha-1,3-glucan + H2O -> ?
Function: physiological function (When Schizosaccharomyces pombe diploid cells undergo meiosis, they differentiate into asci containing four haploid ascospores that are highly resistant to environmental stress. beta-Glucanase Eng2 and endo-alpha-1,3-glucanase Agn2 are required for ascus wall endolysis after sporulation in Schizosaccharomyces pombe)
Localisation: cytosol (Agn2 lacks a signal peptide for entry into the secretory pathway and therefore localizes intracellularly to the cytosol of the diploid cell)
Source tissue: cell culture (expression of agn2+ is highly upregulated during the sporulation process, and the product is mainly involved in spore morphogenesis)
Names used: Agn2; endo-alpha-1,3-glucanase

Suyotha, W.; Yano, S.; Takagi, K.; Rattanakit-Chandet, N.; Tachiki, T.; Wakayama, M. Domain structure and function of alpha-1,3-glucanase from Bacillus circulans KA-304, an enzyme essential for degrading basidiomycete cell walls (2013), Biosci. Biotechnol. Biochem., 77, 639-647.
Organisms: Niallia circulans, Niallia circulans KA-304
Substrates and products: alpha-1,3-glucan + H2O -> ? (prepared from sucrose using Streptococcus mutans ATCC700610 glucosyltransferase I) [Niallia circulans, Niallia circulans KA-304]; fungal cell walls + H2O -> ? [Niallia circulans, Niallia circulans KA-304]
KM: Km is 5.6 mg/ml for alpha-1,3-glucan with the recombinant wild-type enzyme, pH 6.5, 30°C, kinetics of recombinant wild-type and domain deletion mutants, overview [Niallia circulans]
kcat: the amount of reducing sugar in the supernatant of the enzyme assay is determined [Niallia circulans]; 91.3 s-1 for alpha-1,3-glucan (recombinant wild-type enzyme, pH 6.5, 30°C) [Niallia circulans]; 106.6 s-1 for alpha-1,3-glucan (recombinant mutant AglDELTADS1, pH 6.5, 30°C) [Niallia circulans]; 130.7 s-1 for alpha-1,3-glucan (recombinant mutant AglDELTADS1CB6, pH 6.5, 30°C) [Niallia circulans]; 134.4 s-1 for alpha-1,3-glucan (recombinant mutant AglDELTADS1CB6DS2, pH 6.5, 30°C) [Niallia circulans]; 158.7 s-1 for alpha-1,3-glucan (recombinant mutant AglDELTADCD-UCD, pH 6.5, 30°C) [Niallia circulans]
Function: malfunction (domain deletion enzyme mutants lacking discoidin domains DS1 and DS2 and carbohydrate binding module family 6 domain exhibit lower alpha-1,3-glucan-hydrolyzing and substrate-binding activities than the wild-type enzyme. A dramatic decrease in protoplast formation in the Schizophyllum commune mycelium is observed given only a domain DS1 deletion) [Niallia circulans]; discoidin domains DS1 and DS2 and carbohydrate binding module family 6 domain are involved in alpha-1,3-glucan and fungal cell wall substrate binding, while the uncharacterized conserved domain is not, overview [Niallia circulans]; physiological function (the enzyme is involved in fungal cell wall degradation) [Niallia circulans]
Variants: generation of domain deletion enzyme mutants lacking discoidin domains DS1 and DS2, the uncharacterized conserved domain, and/or carbohydrate binding module family 6, AglDELTADS1, AglDELTADS1CB6, AglDELTADS1CB6DS2, and AglDELTADCD-UCD. Only the DS1 domain deletion mutant shows some activity, the other mutants show only residual or no activity, overview [Niallia circulans]
Subunits: the enzyme structure includes an N-terminal discoidin domain (DS1), a carbohydrate binding module family 6 (CB6), threonine and proline repeats (TPs), a second discoidin domain (DS2), an uncharacterized conserved domain (UCD), and a C-terminal catalytic domain [Niallia circulans]
pH optimum: 6.5 [Niallia circulans]
Temperature optimum: 30 °C [Niallia circulans]
Cloning: recombinant expression of wild-type and deletion mutant enzymes in Escherichia coli strain Rosetta-gami B (DE3), secretion of enzyme to the culture medium, recombinant expression as GFP-tagged proteins, overview [Niallia circulans]
Purification: recombinant secreted wild-type and deletion mutant enzymes from Escherichia coli strain Rosetta-gami B (DE3) culture supernatant by dialysis, anion exchange chromatography, ammonium sulfate fractionation and hydrophobic interaction chromatography [Niallia circulans]
Names used: Agl-KA [Niallia circulans]; alpha-1,3-glucanase [Niallia circulans]

Bajaj, I.; Veiga, T.; van Dissel, D.; Pronk, J.T.; Daran, J.M. Functional characterization of a Penicillium chrysogenum mutanase gene induced upon co-cultivation with Bacillus subtilis (2014), BMC Microbiol., 14, 114.
Organisms: no activity in Bacillus subtilis, Penicillium chrysogenum, Penicillium chrysogenum Wisconsin 54-1255
Protein: PCH_Pc12g07500 (B6GX22), Pc12g13330;PCH_Pc12g13330 (B6GZT2) (PCH_Pc12g07500 (B6GX22): gene Pc12g07500; Pc12g13330;PCH_Pc12g13330 (B6GZT2): gene Pc12g13330) [Penicillium chrysogenum, Penicillium chrysogenum Wisconsin 54-1255]
Function: interaction and transcriptional responses analysis between Penicillium chrysogenum and Bacillus subtilis, overview [Penicillium chrysogenum]
Expression: up-regulated (co-cultivation with Bacillus subtilis induces mutanase production from gene Pc12g07500 by 15fold) [Penicillium chrysogenum]; up-regulated (co-cultivation with Bacillus subtilis induces mutanase production from gene Pc12g13330 by 8fold) [Penicillium chrysogenum]
Localisation: extracellular (the enzyme contains a signal peptide) [Penicillium chrysogenum]
Cloning: gene Pc12g07500, heterologous expression in Saccharomyces cerevisiae strain IME208 confirms that Pc12g07500 encodes an active alpha-1,3 endoglucanase, secretion of the recombinant enzyme to culture medium [Penicillium chrysogenum]; gene Pc12g13330, heterologous expression in Saccharomyces cerevisiae strain IME208 confirmes that Pc12g13330 encodes an inactive alpha-1,3 endoglucanase, secretion of the recombinant enzyme to culture medium [Penicillium chrysogenum]
Application: pharmacology (the enzyme may enhance the efficacy of fungal antibiotics by degrading bacterial exopolysaccharides) [Penicillium chrysogenum]
Names used: alpha-1,3 endoglucanase [Penicillium chrysogenum]; mutanase [Penicillium chrysogenum]

Villalobos-Duno, H.; San-Blas, G.; Paulinkevicius, M.; Sanchez-Martin, Y.; Nino-Vega, G. Biochemical characterization of Paracoccidioides brasiliensis beta-1,3-glucanase Agn1p, and its functionality by heterologous expression in Schizosaccharomyces pombe (2013), PLoS ONE, 8, e66853.
Organisms: Paracoccidioides brasiliensis, Paracoccidioides brasiliensis Pb73
Protein: Agn1 (A7L6C9) (gene agn1) [Paracoccidioides brasiliensis, Paracoccidioides brasiliensis Pb73]
Substrates and products: carboxymethyl alpha-1,3-glucan + H2O -> ? (the enzyme displays an endolytic cut pattern and high specificity for the soluble substrate, chemically modified from Paracoccidioides brasiliensis alpha-1,3-glucan) [Paracoccidioides brasiliensis, Paracoccidioides brasiliensis Pb73]; no activity with starch, carboxymethyl-chitin, carboxymethyl-laminarin, carboxy-methylcellulose, and dextran T500 [Paracoccidioides brasiliensis, Paracoccidioides brasiliensis Pb73]
Inhibitors (-): no inhibition by 1-deoxynojirimycin and D-glucono-1,5-lactone [Paracoccidioides brasiliensis]
Function: evolution (the enzyme belongs to the glycosyl hydrolase family 71, GH71, phylogenetic tree, overview) [Paracoccidioides brasiliensis]; physiological function (possible role of the enzyme in the remodeling of Paracoccidioides brasiliensis Y phase cell wall) [Paracoccidioides brasiliensis]
pH optimum: 5 [Paracoccidioides brasiliensis]
pH range: 4-7.2 (activity range) [Paracoccidioides brasiliensis]
Temperature optimum: 40 °C [Paracoccidioides brasiliensis]
Temperature range: 23-50 °C (activity range) [Paracoccidioides brasiliensis]
Cloning: gene agn1, sequence comparisons and phylogenetic analysis, heterologous expression in Schizosaccharomyces pombe agn1 null mutant strain 1252. Complementation of a Schizosaccharomyces pombe agn1DELTA strain with the Paracoccidioides brasiliensis AGN1 gene restores the wild-type phenotype, indicating functionality of the gene [Paracoccidioides brasiliensis]
Names used: Agn1p [Paracoccidioides brasiliensis]

Suyotha, W.; Fujiki, H.; Cherdvorapong, V.; Takagi, K.; Yano, S.; Wakayama, M. A novel thermostable alpha-1,3-glucanase from Streptomyces thermodiastaticus HF 3-3 (2017), J. Gen. Appl. Microbiol., 63, 296-304 .
Organisms: Streptomyces thermodiastaticus, Streptomyces thermodiastaticus HF 3-3
Substrates and products: alpha-1,3-glucan + H2O -> ? (the enzyme exhibits high specificity against alpha-1,3-glucan) [Streptomyces thermodiastaticus, Streptomyces thermodiastaticus HF 3-3]; no activity with dextran, cellulose, amylose, amylopectin, and laminarin [Streptomyces thermodiastaticus, Streptomyces thermodiastaticus HF 3-3]
Metals and ions: Ca2+ (125% activity at 1 mM) [Streptomyces thermodiastaticus]; Co2+ (160% activity at 1 mM) [Streptomyces thermodiastaticus]; Li+ (115% activity at 1 mM) [Streptomyces thermodiastaticus]; Mn2+ (124% activity at 1 mM) [Streptomyces thermodiastaticus]; Na+, K+, NH4+, Mg2+, Fe2+, Zn2+, and Ni2+ do not significantly affect the enzyme activity [Streptomyces thermodiastaticus]
Activators (+): dithiothreitol (124% activity at 1 mM) [Streptomyces thermodiastaticus]
Inhibitors (-): Ag+ (less than 20% residual activity at 1 mM) [Streptomyces thermodiastaticus]; Cu2+ (80% residual activity at 1 mM) [Streptomyces thermodiastaticus]; EDTA (about 80% residual activity at 1 mM) [Streptomyces thermodiastaticus]
Subunits: x * 65000, SDS-PAGE [Streptomyces thermodiastaticus]
Molecular weight: 45700 Da (gel filtration) [Streptomyces thermodiastaticus]
pH optimum: 5-5.5 [Streptomyces thermodiastaticus]
pH range: 4-6.5 (more than 60% activity between pH 4.0 and 6.5) [Streptomyces thermodiastaticus]
Temperature optimum: 65 °C [Streptomyces thermodiastaticus]
Temperature range: 50-70 °C (more than 60% activity between 50 and 70°C) [Streptomyces thermodiastaticus]
pH stability: 4.5-6.5 (the purified enzyme retains more than 80% of maximum activity after 2 h at pH 4.5-6.5) [Streptomyces thermodiastaticus]
Thermal stability: 65-70 °C (the purified enzyme retains more than 50% of maximum activity after incubation at 65°C more than 2 h and exhibits about 95% of full activity after incubation at 65°C for 10 min. After treatment at 70°C for 120 min, the enzyme shows 20% residual activity) [Streptomyces thermodiastaticus]
Stability: the enzyme is stable in the presence of chemicals like SDS, benzethonium chloride, and sodium fluoride at a concentration of 1% (w/v). The enzyme also exhibits salt tolerance at a concentration up to 20% (w/v) [Streptomyces thermodiastaticus]
Purification: ammonium sulfate precipitation, DEAE-cellulofine column chromatography and butyl-Toyopearl 650M column chromatography [Streptomyces thermodiastaticus]
Names used: alpha-1,3-glucanase HF65 [Streptomyces thermodiastaticus]

Cherdvorapong, V.; Fujiki, H.; Suyotha, W.; Takeda, Y.; Yano, S.; Takagi, K.; Wakayama, M. Enzymatic and molecular characterization of alpha-1,3-glucanase (AglST2) from Streptomyces thermodiastaticus HF3-3 and its relation with alpha-1,3-glucanase HF65 (AglST1) (2018), J. Gen. Appl. Microbiol., 65, 18-25 .
Organisms: Streptomyces thermodiastaticus, Streptomyces thermodiastaticus HF3-3
Substrates and products: alpha-1,3-glucan + H2O -> ? (100% activity) [Streptomyces thermodiastaticus, Streptomyces thermodiastaticus HF3-3]; no activity with cellulose, xylan, dextran, amylopectin, laminarin, and amylose [Streptomyces thermodiastaticus, Streptomyces thermodiastaticus HF3-3]; nigeran + H2O -> ? (10% activity compared to alpha-1,3-glucan) [Streptomyces thermodiastaticus, Streptomyces thermodiastaticus HF3-3]
Metals and ions: Co2+ (140% activity at 1 mM) [Streptomyces thermodiastaticus]; Mn2+ (140% activity at 1 mM) [Streptomyces thermodiastaticus]
Activators (+): NaCl (the enzyme activity is significantly stimulated in the presence of 5-20% (w/v) NaCl (140% activity at 15% (w/v))) [Streptomyces thermodiastaticus]
Inhibitors (-): Ag+ (57% residual activity at 1 mM) [Streptomyces thermodiastaticus]; Cu2+ (44% residual activity at 1 mM) [Streptomyces thermodiastaticus]; EDTA (1-50 mM EDTA decreases the relative activity by almost 50%) [Streptomyces thermodiastaticus]; Fe2+ (55% residual activity at 1 mM) [Streptomyces thermodiastaticus]; not inhibited by dithiothreitol [Streptomyces thermodiastaticus]; Ni2+ (64% residual activity at 1 mM) [Streptomyces thermodiastaticus]
Subunits: x * 91000, SDS-PAGE [Streptomyces thermodiastaticus]; x * 76860, calculated from amino acid sequence [Streptomyces thermodiastaticus]
pH optimum: 5.5 [Streptomyces thermodiastaticus]
pH range: 5-7 (the enzyme retains 80% of the original activity over a pH range of 5.0-7.0, however, the activity gradually decreases at a pH above 7.5) [Streptomyces thermodiastaticus]
Temperature optimum: 60 °C [Streptomyces thermodiastaticus]
pH stability: 4.5-7 (the residual activity of the enzyme is more than 80% after incubation at pH 4.5-7.0 for 1 h) [Streptomyces thermodiastaticus]
Thermal stability: 65 °C (the residual activity of the enzyme is more than 80% after incubation at 65°C for 1 h) [Streptomyces thermodiastaticus]
Stability: the enzyme retains full activity when treated with 20% (w/v) NaCl for 1 h [Streptomyces thermodiastaticus]
Cloning: expressed in Escherichia coli BL21(DE3) cells [Streptomyces thermodiastaticus]
Purification: DEAE-cellufine A500 column chromatography and HiTrap Q column chromatography [Streptomyces thermodiastaticus]
Names used: AglST2 [Streptomyces thermodiastaticus]; alpha-1,3-glucanase HF90 [Streptomyces thermodiastaticus]; mutanase [Streptomyces thermodiastaticus]

Kumar, R.; Kumari, K.; Hembram, K.; Kandha, L.; Bindhani, B. Expression of an endo alpha-1,3-glucanase gene from Trichoderma harzianum in rice induces resistance against sheath blight (2019), J. Plant Biochem. Biotechnol., 28, 84-90 .
Organisms: Trichoderma harzianum
Function: physiological function (enzyme expression in rice induces resistance against sheath bligh)
Names used: endo alpha-1,3-glucanase

Suyotha, W.; Yano, S.; Wakayama, M. alpha-1,3-Glucanase present situation and prospect of research (2016), World J. Microbiol. Biotechnol., 32, 1-11 .
Organisms: Niallia circulans, Niallia circulans KA-304, Paenibacillus curdlanolyticus, Paenibacillus curdlanolyticus MP-1, Paenibacillus glycanilyticus, Paenibacillus humicus, Paenibacillus sp., Paenibacillus sp. KSM-126, Paenibacillus sp. KSM-86, Schizosaccharomyces pombe, Trichoderma harzianum
Natural substrates and products: mutan + H2O -> ? [Schizosaccharomyces pombe, Niallia circulans, Trichoderma harzianum, Paenibacillus sp., Paenibacillus curdlanolyticus, Paenibacillus sp. KSM-126, Paenibacillus sp. KSM-86, Paenibacillus glycanilyticus, Paenibacillus humicus, Paenibacillus curdlanolyticus MP-1, Niallia circulans KA-304]
Substrates and products: the enzyme exhibits hydrolyzing activity against alpha-1,3-glucan in fungal cell walls [Trichoderma harzianum]; the enzyme recognizes tetra-saccharide as a minimal substrate and hydrolyzes it to trisaccharide and glucose which is released from the reducing end. For long-chain substrates, the enzyme cleaves random internal linkages after binding to the substrate. Subsequently, the enzyme hydrolyzes and releases glucose from the reducing end, and slides into the non-reducing end. The hydrolysis continues until trisaccharide remains [Trichoderma harzianum]
Subunits: x * 123000, calculated from amino acid sequence [Paenibacillus sp.]; x * 131600, calculated from amino acid sequence [Paenibacillus humicus]; x * 132200, calculated from amino acid sequence [Niallia circulans]; x * 135300, isoform Agl-FH1, calculated from amino acid sequence [Paenibacillus glycanilyticus]; x * 153800, isoform Agl-FH2, calculated from amino acid sequence [Paenibacillus glycanilyticus]; x * 63800, calculated from amino acid sequence [Trichoderma harzianum]
pH optimum: 3.5-4.5 [Trichoderma harzianum]; 5.5 [Paenibacillus glycanilyticus]; 6 [Paenibacillus curdlanolyticus]; 6.4 [Paenibacillus sp.]; 8 [Niallia circulans]
Temperature optimum: 45 °C [Paenibacillus curdlanolyticus, Paenibacillus glycanilyticus]; 45-50 °C [Paenibacillus sp.]; 50-55 °C [Trichoderma harzianum]
Cloning: expressed in Aspergillus oryzae [Trichoderma harzianum]; expressed in Bacillus subtilis ISW 1214 cells [Paenibacillus sp.]; expressed in Escherichia coli BL21 (DE3) cells [Paenibacillus humicus]; expressed in Escherichia coli Rosetta-gami B (DE3) cells [Niallia circulans, Paenibacillus glycanilyticus]; expressed in Escherichia coli Turner (DE3) cells [Paenibacillus curdlanolyticus]
Application: medicine (potent enzyme for removal of dental plaque and hydrolysis of alpha-1,3-glucan in fungal cell walls) [Schizosaccharomyces pombe, Niallia circulans, Trichoderma harzianum, Paenibacillus sp., Paenibacillus curdlanolyticus, Paenibacillus sp. KSM-126, Paenibacillus sp. KSM-86, Paenibacillus glycanilyticus, Paenibacillus humicus]
Names used: Agl-FH1 [Paenibacillus glycanilyticus]; Agl-FH2 [Paenibacillus glycanilyticus]; Agl-KA [Niallia circulans]; Agn1p [Schizosaccharomyces pombe]; alpha-1,3-glucanase [Schizosaccharomyces pombe, Niallia circulans, Trichoderma harzianum, Paenibacillus sp., Paenibacillus curdlanolyticus, Paenibacillus sp. KSM-126, Paenibacillus sp. KSM-86, Paenibacillus glycanilyticus, Paenibacillus humicus]; FH11 [Paenibacillus glycanilyticus]; MuB [Paenibacillus sp. KSM-86]; MuC1 [Paenibacillus sp. KSM-126]; MuC2 [Paenibacillus sp. KSM-126]; mutanase [Schizosaccharomyces pombe, Niallia circulans, Trichoderma harzianum, Paenibacillus sp., Paenibacillus curdlanolyticus, Paenibacillus sp. KSM-126, Paenibacillus sp. KSM-86, Paenibacillus glycanilyticus, Paenibacillus humicus]; MutAp [Trichoderma harzianum]